Glycolysis in Bacillus licheniformis

Class: Carbohydrate degradation

Sub-pathway: pyruvate from D-glyceraldehyde 3-phosphate
Step 5 of 5: Pyruvate kinase, gene pyk, UniProt P51181, EC 2.7.1.40
  pyruvate + ATP = phosphoenolpyruvate + ADP + H(+) [RHEA:18157]
  Cofactors: Mg(2+), K(+)
